Left side:
- (3R)-hydroxy-(21Z,24Z,27Z,30Z)-hexatriacontatetraenoyl-CoA [(3R,21Z,24Z,27Z,30Z)-3-hydroxyhexatriacontatetraenoyl-CoA(4−)]: CHEBI:76437; formula C57H94N7O18P3S, charge -4; SMILES CCCCC/C=C\C/C=C\C/C=C\C/C=C\CCCCCCCCCCCCCCCCC[C@@H](O)CC(=O)SCCNC(=O)CCNC(=O)[C@H](O)C(C)(C)COP(=O)([O-])OP(=O)([O-])OC[C@H]1O[C@@H](n2cnc3c(N)ncnc32)[C@H](O)[C@@H]1OP(=O)([O-])[O-]
Right side:
- (2E,21Z,24Z,27Z,30Z)-hexatriacontapentaenoyl-CoA [(2E,21Z,24Z,27Z,30Z)-hexatriacontapentaenoyl-CoA(4−)]: CHEBI:76438; formula C57H92N7O17P3S, charge -4; SMILES CCCCC/C=C\C/C=C\C/C=C\C/C=C\CCCCCCCCCCCCCCCCC/C=C/C(=O)SCCNC(=O)CCNC(=O)[C@H](O)C(C)(C)COP(=O)([O-])OP(=O)([O-])OC[C@H]1O[C@@H](n2cnc3c(N)ncnc32)[C@H](O)[C@@H]1OP(=O)([O-])[O-]
- H2O [water]: CHEBI:15377; formula H2O, charge 0; SMILES O
Reaction SMILES (left to right): CCCCC/C=C\C/C=C\C/C=C\C/C=C\CCCCCCCCCCCCCCCCC[C@@H](O)CC(=O)SCCNC(=O)CCNC(=O)[C@H](O)C(C)(C)COP(=O)([O-])OP(=O)([O-])OC[C@H]1O[C@@H](N2C=NC3=C2N=CN=C3N)[C@H](O)[C@@H]1OP(=O)([O-])[O-]>>CCCCC/C=C\C/C=C\C/C=C\C/C=C\CCCCCCCCCCCCCCCCC/C=C/C(=O)SCCNC(=O)CCNC(=O)[C@H](O)C(C)(C)COP(=O)([O-])OP(=O)([O-])OC[C@H]1O[C@@H](N2C=NC3=C2N=CN=C3N)[C@H](O)[C@@H]1OP(=O)([O-])[O-].[H]O[H]
Status: approved, chemically balanced.

Literature: PMID:18554506

These participants make up RHEA:39411: (3R)-hydroxy-(21Z,24Z,27Z,30Z)-hexatriacontatetraenoyl-CoA = (2E,21Z,24Z,27Z,30Z)-hexatriacontapentaenoyl-CoA + H2O
Gene Ontology function: GO:0080023 (2E)-enoyl-CoA hydratase activity
Specific form of: a (3R)-3-hydroxyacyl-CoA = a (2E)-enoyl-CoA + H2O (RHEA:26526)
